propiconazole
Xenopus laevis, Comparative Toxicogenomics Database, MeSH C045950

Interactions in context:
- propiconazole inhibits the reaction [[6-fluorotestosterone co-treated with Norgestrel] binds to and results in increased activity of AR.L protein] (PMID 33049310)
- propiconazole binds to and results in increased activity of ESR1.L protein (PMID 33049310)
- propiconazole binds to and results in increased activity of ESR2.L protein (PMID 33049310)
